The Small Molecule Uncoupling Protonophore (SMUP) Superfamily (TC 2.B.54)
============================================================

Transporter Classification Database family. Class 2: Electrochemical Potential-driven Transporters; subclass 2.B: Nonribosomally synthesized porters.

The Small Molecule Uncoupling Protonophore (SMUP) Superfamily Excessive build-up of mitochondrial protonic potential is harmful to cellular homeostasis, and modulation of inner membrane permeability provides a means to counteract this build-up. countermeasure. Holmuhamedov et al. 2004 demonstrated that structurally distinct potassium channel openers, diazoxide and pinacidil, facilitate transmembrane proton translocation, generating H+-selective current through planar phospholipid membranes. Both openers depolarized mitochondria, activated state 4 respiration and reduced oxidative phosphorylation, recapitulating the signature of mitochondrial uncoupling. This effect was maintained under K+-free conditions and shared the characteristics of the prototypic protonophore 2,4-dinitrophenol. Diazoxide, pinacidil and 2,4-dinitrophenol, but not 2,4-dinitrotoluene, lacking protonophoric properties, preserved functional recovery of the ischemic heart. The identified protonophoric property of potassium channel openers suggests a previously unrecognized component in their mechanism of cardioprotection (Holmuhamedov et al. 2004).